Organism: Homo sapiens
Source: Lambert2018, flag

Members (223):
- ADAR, AFF1, AFF3, AFF4, AHRR, AIM2, AKAP8, AKNA, AP5Z1, APTX, ARID1B, ARID4A, ARID4B, ARNT, ARRB1, ARRB2, ASCL4, ASCL5, ATF1, ATF5, BANP, BATF, BAZ2B, BCLAF1, BDP1, BRCA1, BRF1, C1D, CAMTA2, CAPN15, CBFB, CBLL2, CBX2, CCNT2, CENPT, CERS2, CERS4, CERS5, CGGBP1, CHAMP1, CHCHD3, CHD1, CHD2, CHD6, CHD7, CNBP, CPEB1, CPXCR1, CREBRF, CRTC2
- CSDE1, CTBP1, CXXC4, DACH2, DNAJC1, DNAJC2, DNMT1, DNTTIP1, DPF3, DZIP1, E4F1, EBF4, ENO1, EP300, FANCD2, FARSB, FOXH1, FUBP3, GABPB1, GLYR1, GTF2A2, GTF2E2, GTF2F2, GTF2H1, GTF2H3, GTF2H4, GTF2I, GTF2IRD2, GTF2IRD2B, GTF3C1, GTF3C2, H1-4, HDAC1, HEYL, HLTF, HMG20A, HMG20B, HMGB1, HMGN3, HMGXB4, HNRNPAB, HP1BP3, HSFX2, ID4, IFI16, KANSL2, KAT7, KCMF1, KCNIP3, KDM2B
- KDM5C, KDM5D, KMT2B, KMT2D, MAEL, MAPK1, MBD1, MBD2, MBD6, MBNL1, MIER2, MIER3, MTA3, MTERF3, MTF2, MXD4, MYEF2, MYSM1, NANOGP8, NCOA1, NFE2L1, NFKBIB, NFRKB, NKRF, NME2, NONO, NOTCH1, NPAS3, NPM1, NR1H4, NR2E3, NUCKS1, NUFIP1, PARP12, PAXIP1, PGBD1, PHF21A, PHF5A, PHTF1, PIAS1, POLR2K, POLR2L, POLR3A, PPP1R21, PRAP1, PRR12, RAD21, RBCK1, RCOR1, RCOR2
- REXO4, RNF113A, RNF138, RNF2, RPA4, RXRG, SANBR, SART1, SCMH1, SCOC, SFPQ, SIN3B, SIRT6, SKI, SMAD6, SMAD9, SMARCA1, SMARCA4, SMARCC2, SMC3, SNAPC5, SON, SP140L, SRCAP, SSBP2, SSRP1, TADA2B, TAF1, TAF10, TAF12, TAF13, TAF2, TAF8, TAF9, TBPL1, TERF2IP, TESMIN, TET1, TFDP3, TGFB1I1, THAP8, TMF1, TOX, TOX3, TOX4, TRIM24, TSC22D4, TTF1, TULP4, TUT4
- TWIST1, UBTF, VGLL3, WNT5A, YBX3, ZBED2, ZC3H12A, ZC3H13, ZC3H3, ZFP36, ZFP36L2, ZMYM6, ZNF318, ZNF326, ZNF428, ZNF511, ZNF559, ZNF804A, ZNF804B, ZNF830, ZNF843, ZNFX1, ZUP1

Category: binding disagree